Organism: Myxococcus xanthus (strain DK1622)

Sub-pathway: (S)-dihydroorotate from bicarbonate
Step 1 of 3: Carbamoyl phosphate synthase large chain, gene carB (MXAN_3388), UniProt Q1D6Y8, EC 6.3.4.16, 6.3.5.5
  hydrogencarbonate + L-glutamine + 2 ATP + H2O = carbamoyl phosphate + L-glutamate + 2 ADP + phosphate + 2 H(+) [RHEA:18633]
  hydrogencarbonate + NH4(+) + 2 ATP = carbamoyl phosphate + 2 ADP + phosphate + 2 H(+) [RHEA:18029]
  Cofactors: Mg(2+), Mn(2+)
  Evidence for the pathway: by sequence model
Step 2 of 3: Aspartate carbamoyltransferase catalytic subunit, gene pyrB (MXAN_3510), UniProt Q1D6L9, EC 2.1.3.2
  carbamoyl phosphate + L-aspartate = N-carbamoyl-L-aspartate + phosphate + H(+) [RHEA:20013]
  Function: Catalyzes the condensation of carbamoyl phosphate and aspartate to form carbamoyl aspartate and inorganic phosphate, the committed step in the de novo pyrimidine nucleotide biosynthesis pathway.
  Evidence for the pathway: by sequence model

Sub-pathway: orotate from (S)-dihydroorotate (quinone route)
Step 1 of 1: Dihydroorotate dehydrogenase (quinone), gene pyrD (MXAN_3028), UniProt Q1D7Y6, EC 1.3.5.2
  (S)-dihydroorotate + a quinone = orotate + a quinol [RHEA:30187]
  Cofactors: FMN
  Location: Cell membrane; Peripheral membrane protein
  Function: Catalyzes the conversion of dihydroorotate to orotate with quinone as electron acceptor.
  Evidence for the pathway: by sequence model

Sub-pathway: UMP from orotate
Step 2 of 2: Orotidine 5'-phosphate decarboxylase, gene pyrF (MXAN_5910), UniProt P24220, EC 4.1.1.23
  orotidine 5'-phosphate + H(+) = UMP + CO2 [RHEA:11596]

Pathway: UMP biosynthesis via de novo pathway (pyrimidine metabolism) in Myxococcus xanthus (strain DK1622).
